A lipid-related gene of Macaca mulatta (LIPID MAPS Proteome Database).

Summary: member of the STAT family of transcription factors; may mediate the biological actions of several interleukin factors (IL2, IL3, IL7) and growth hormones; may be associated with mammary gland function [RGD, Feb 2006]
KEGG pathways: Acute myeloid leukemia; Chronic myeloid leukemia; ErbB signaling pathway; HTLV-I infection; Hepatitis B; Jak-STAT signaling pathway; Measles; Pathways in cancer; Prolactin signaling pathway; Viral carcinogenesis
GO function: calcium ion binding (IEA); double-stranded DNA binding (IDA); sequence-specific DNA binding (IDA); sequence-specific DNA binding transcription factor activity (IDA); signal transducer activity (IEA)
GO process: JAK-STAT cascade (IDA); lactation (IEP); mammary gland involution (IDA); multicellular organismal reproductive process (IEP); prolactin signaling pathway (ISS); regulation of transcription, DNA-templated (TAS); response to ethanol (IEP); response to nutrient levels (IEP); transcription from RNA polymerase II promoter (IDA)
GO component: cytoplasm (IDA); cytosol (TAS); nucleus (IDA)
Domains: EF-hand domain pair; SH2 domain; STAT transcription factor, DNA-binding; STAT transcription factor, DNA-binding, subdomain; STAT transcription factor, all-alpha; STAT transcription factor, coiled coil; STAT transcription factor, protein interaction; Transcription factor STAT; p53-like transcription factor, DNA-binding

Together, these records describe Stat5a, signal transducer and activator of transcription 5A (Macaca mulatta).